Signalling family: LEP signalling
Organism: Mus musculus
Source: CellChatDB v2

Ligand -> receptor pairs (+ joins subunits):
- Lep -> Lepr (secreted signaling; KEGG: mmu04080)

Ligand-side genes: Lep (Leptin)
Receptor genes: Lepr (Leptin receptor)